MNXR110572: UDP-glucuronate:luteolin-7-O-beta-D-glucuronide 2''-O-glucuronosyltransferase

Reaction: UDP (MNXM1102128) + H(+) (MNXM1) + luteolin 7-O-[(beta-D-glucuronosyl)-(1->2)-(beta-D-glucuronide)] (MNXM2129) = UDP-alpha-D-glucuronate (MNXM1104890) + luteolin 7-O-beta-D-glucuronide (MNXM2393)
Mass and charge balanced.
Compounds:
- UDP (MNXM1102128; chebi:58223), C9H11N2O12P2, charge -3, SMILES O=C1C=CN([C@@H]2O[C@H](COP(=O)([O-])OP(=O)([O-])[O-])[C@@H](O)[C@H]2O)C(=O)N1
- H(+) (MNXM1; mnx:PROTON), H, charge 1, SMILES [H+]
- luteolin 7-O-[(beta-D-glucuronosyl)-(1->2)-(beta-D-glucuronide)] (MNXM2129; chebi:77989), C27H23O18, charge -3, SMILES O=C1C=C(C2=CC(O)=C(O)C=C2)OC2=C1C([O-])=CC(O[C@@H]1O[C@H](C(=O)[O-])[C@@H](O)[C@H](O)[C@H]1O[C@@H]1O[C@H](C(=O)[O-])[C@@H](O)[C@H](O)[C@H]1O)=C2
- UDP-alpha-D-glucuronate (MNXM1104890; chebi:58052), C15H19N2O18P2, charge -3, SMILES O=C1C=CN([C@@H]2O[C@H](COP(=O)([O-])OP(=O)([O-])O[C@H]3O[C@H](C(=O)[O-])[C@@H](O)[C@H](O)[C@H]3O)[C@@H](O)[C@H]2O)C(=O)N1
- luteolin 7-O-beta-D-glucuronide (MNXM2393; chebi:77671), C21H16O12, charge -2, SMILES O=C1C=C(C2=CC(O)=C(O)C=C2)OC2=C1C([O-])=CC(O[C@@H]1O[C@H](C(=O)[O-])[C@@H](O)[C@H](O)[C@H]1O)=C2
EC numbers: 2.4.1.190 (luteolin-7-O-glucuronide 2''-O-glucuronosyltransferase)

The same reaction in each source database:
- KEGG R06827 (UDP-glucuronate:luteolin-7-O-beta-D-glucuronide 2''-O-glucuronosyltransferase): Luteolin 7-O-glucuronide + UDP-glucuronate <=> Luteolin 7-O-[beta-D-glucuronosyl-(1->2)-beta-D-glucuronide] + UDP
- MetaCyc 2.4.1.190-RXN: UDP-alpha-D-glucuronate + luteolin 7-O-beta-D-glucuronide => luteolin 7-O-beta-D-diglucuronide + UDP + H+
- Rhea 14149: luteolin 7-O-beta-D-glucuronide + UDP-alpha-D-glucuronate = luteolin 7-O-[(beta-D-glucuronosyl)-(1->2)-(beta-D-glucuronide)] + UDP + H(+)
- ModelSEED rxn04642 (UDP-glucuronate:luteolin-7-O-beta-D-glucuronide 2''-O-glucuronosyltransferase; 2''-O-glucuronosyltransferase; LMT; R06827; UDP-glucuronate:luteolin 7-O-glucuronide-glucuronosyltransferase; UDP-glucuronate:luteolin-7-O-beta-D-glucuronide; luteolin-7-O-glucuronide 2''-O-glucuronosyltransferase; uridine diphosphoglucuronate-luteolin 7-O-glucuronide glucuronosyltransferase): UDPglucuronate + Luteolin 7-O-glucuronide = UDP + Luteolin 7-O-beta-D-diglucuronide
